Pathway: chorismate biosynthesis
Organism: Methanococcoides burtonii (strain DSM 6242 / NBRC 107633 / OCM 468 / ACE-M)

Class: Metabolic intermediate biosynthesis

Member: 3-phosphoshikimate 1-carboxyvinyltransferase, gene aroA (Mbur_1078), UniProt Q12X18, EC 2.5.1.19
  3-phosphoshikimate + phosphoenolpyruvate => 5-O-(1-carboxyvinyl)-3-phosphoshikimate + phosphate [RHEA:21256]
  Location: Cytoplasm
  Evidence for the pathway: by sequence model

Sub-pathway: chorismate from D-erythrose 4-phosphate and phosphoenolpyruvate
Step 3 of 7: 3-dehydroquinate dehydratase, gene aroD (Mbur_1999), UniProt Q12UJ8, EC 4.2.1.10
  3-dehydroquinate = 3-dehydroshikimate + H2O [RHEA:21096]
  Evidence for the pathway: by sequence model
Step 4 of 7: Shikimate dehydrogenase (NADP(+)), gene aroE (Mbur_1998), UniProt Q12UJ9, EC 1.1.1.25
  shikimate + NADP(+) = 3-dehydroshikimate + NADPH + H(+) [RHEA:17737]
  Evidence for the pathway: by sequence model
Step 5 of 7: Shikimate kinase, gene aroK (Mbur_0875), UniProt Q12XK2, EC 2.7.1.71
  shikimate + ATP = 3-phosphoshikimate + ADP + H(+) [RHEA:13121]
  Location: Cytoplasm
  Evidence for the pathway: by sequence model
Step 7 of 7: Chorismate synthase, gene aroC (Mbur_1012), UniProt Q12X75, EC 4.2.3.5
  5-O-(1-carboxyvinyl)-3-phosphoshikimate = chorismate + phosphate [RHEA:21020]
  Cofactors: FMNH2
  Function: Catalyzes the anti-1,4-elimination of the C-3 phosphate and the C-6 proR hydrogen from 5-enolpyruvylshikimate-3-phosphate (EPSP) to yield chorismate, which is the branch point compound that serves as the starting substrate for the three terminal pathways of aromatic amino acid biosynthesis. This reaction introduces a second double bond into the aromatic ring system.
  Evidence for the pathway: by sequence model
